Ceramides
Oryctolagus cuniculus, Comparative Toxicogenomics Database, MeSH D002518

Ceramides affects the localization of protein:
- PRKCA, RAF1 (PMID 10444459)

Interactions in context:
- VIP protein inhibits the reaction [Ceramides affects the localization of PRKCA protein] (PMID 10444459)
- VIP protein inhibits the reaction [Ceramides affects the localization of RAF1 protein] (PMID 10444459)
